MIBiG BGC0000298: aeruginosin 98-A, aeruginosin 98-B, aeruginosin 98-C

Organism: Microcystis aeruginosa NIES-98 (NCBI taxon 267869)
Biosynthetic class: NRPS, Type I
Locus: FJ609416.1
Annotation: completeness complete, quality questionable.

Compounds
- aeruginosin 98-A: C29H45ClN6O9S, 688.2657 Da; moieties 2-carboxy-6-hydroxyoctahydroindole; SMILES [H]C12CC(N(C(=O)[C@H](NC(=O)C(O)CC3=CC(Cl)=C(O)C=C3)[C@H](C)CC)C1([H])CC(CC2)OS(O)(=O)=O)C(=O)NCCCCNC(N)=N; bioactivity: inhibitor; database ids npatlas:NPA017786, chemspider:8502749
- aeruginosin 98-B: C29H46N6O9S, 654.3047 Da; moieties 2-carboxy-6-hydroxyoctahydroindole; SMILES [H]C12CC(N(C(=O)[C@H](NC(=O)C(O)CC3=CC=C(O)C=C3)[C@H](C)CC)C1([H])CC(CC2)OS(O)(=O)=O)C(=O)NCCCCNC(N)=N; bioactivity: inhibitor; database ids chemspider:392303, pubchem:444346, npatlas:NPA09195
- aeruginosin 98-C: C29H45BrN6O9S, 732.2152 Da; moieties 2-carboxy-6-hydroxyoctahydroindole; SMILES CC[C@@H](C)[C@@H](NC(=O)[C@H](O)CC1=CC=C(O)C(Br)=C1)C(=O)N1[C@H]2C[C@@H](CC[C@H]2C[C@H]1C(=O)NCCCCNC(N)=N)OS(O)(=O)=O; bioactivity: inhibitor; database ids npatlas:NPA01072, chemspider:9977735

Assembly line
Module 1 on aerB (NRPS type1): condensation - adenylation selecting isoleucine [Sequence-based prediction] - epimerase
Module 2 on aerG1 (NRPS type1): condensation (DCL) - adenylation selecting 2-carboxy-6-hydroxyoctahydroindole

Genes, in cluster order
- aerA (ACM68682.1): NRPS/PKS hybrid; aeruginosin synthetase; first module with adenylation, ketoreductase, and thiolation domains. predicted role: biosynthetic; domain order CAL_domain - PKS_KR - PCP
- aerJ (ACM68683.1): FADH2-dependent halogenas. predicted role: biosynthetic, additional
- aerB (ACM68684.1): "NRPS module; aeruginosin synthetase; second module with adenylation, condensation, thiolation, and epimerization domains. predicted role: biosynthetic; domain order Condensation_LCL - AMP-binding - PCP - Epimerization - TIGR01720 - NRPS-COM_Cterm
- aerK (ACM68685.1): putative isopentenyl pyrophosphate isomerase
- aerD (ACM68686.1): AerD
- aerE (ACM68687.1): AerE
- aerF (ACM68688.1): short-chain dehydrogenase/reductase. predicted role: biosynthetic, additional; domain order PKS_KR
- aerL (ACM68689.1): putative sulfotransferase
- aerG1 (ACM68690.1): NRPS module; aeruginosin synthetase; third module with adenylation, condensation, and thiolation domains. predicted role: biosynthetic; domain order NRPS-COM_Nterm - Condensation_DCL - AMP-binding - PCP
- aerG2 (ACM68691.1): NRPS module (truncated). predicted role: biosynthetic, additional; domain order Condensation_LCL - PCP
- ACM68692.1: putative oxidoreductase. predicted role: biosynthetic, additional; domain order PKS_KR
- aerM_. predicted role: biosynthetic, additional; domain order Condensation_LCL
- aerM (ACM68693.1): hypothetical protein. predicted role: biosynthetic, additional
- aerN (ACM68694.1): ABC-type transporter. predicted role: transport

References: PMID 20863139, PMID 17524987, PMID 18614525